The MSL complex, composed of MSL1, MSL2, MSL3 and KAT8, mediates acetylation of histone H4 at Lys-16 (H4K16ac) (Human).
Organism: Homo sapiens
Type: Gene Ontology causal activity model
Gene products: KAT8, MSL1, MSL2, MSL3

Activities:
1. chromatin-protein adaptor activity, enabled by MSL2 [GO_REF:0000024]
   input: MSL complex [GO_REF:0000024]
   occurs in: nucleus [PMID 16227571]
   part of: protein localization to chromatin [GO_REF:0000024]
   directly positively regulates (+) step 2 (MSL3 histone reader activity) [GO_REF:0000024]

2. histone reader activity, enabled by MSL3 [PMID 20657587]
   occurs in: nucleus [PMID 30224647]
   part of: positive regulation of DNA-templated transcription [PMID 20657587]
   directly positively regulates (+) step 3 (MSL1 protein-macromolecule adaptor activity) [PMID 20657587]

3. protein-macromolecule adaptor activity, enabled by MSL1 [PMID 22547026]
   input: KAT8 [PMID 22547026]; MSL3 [PMID 22547026]
   occurs in: nucleus [PMID 15561718]
   part of: positive regulation of DNA-templated transcription [PMID 22547026]
   directly positively regulates (+) step 4 (KAT8 histone H4K16 acetyltransferase activity) [PMID 22547026]

4. histone H4K16 acetyltransferase activity, enabled by KAT8 (part of MSL complex) [PMID 20018852, PMID 31794431]
   occurs in: nucleus [PMID 11742995]
   part of: positive regulation of DNA-templated transcription [PMID 11742995, PMID 11965546]